Pathway figure: TP53-centered network in CLL: A novel pathogenetic model for chronic lymphocytic leukemia (CLL) showing a pathway of microRNAs and cytogenics that are involved in the development of CLL
Paper: The role of TP53 network in the pathogenesis of chronic lymphocytic leukemia. Cheng Wang, et al. Int J Clin Exp Pathol. 2013;6(7):1223-1229. PMC3693188, Figure 1
Automatic matches of the figure's words to Homo sapiens gene names (unchecked): MDM2, ATM, MCL1, BCL2, ZAP70

Caption: TP53-centered network in CLL: A novel pathogenetic model for chronic lymphocytic leukemia (CLL) showing a pathway of microRNAs and cytogenics that are involved in the development of CLL. TP53 is the core molecule of this regulatory network [,,]. Abbreviation: miR-15, microRNA 15 cluster; miR-16, microRNA 16cluster; miR-34, microRNA 34 cluster; TP53, genes tumor protein p53; BCL2, B-cell CLL/lymphoma 2; MCL1, myeloid cell leukemia sequence 1 (BCL2-related); ZAP70, zeta-chain (TCR)–associated protein kinase 70kDa.
